Pathway: 7,8-dihydroneopterin triphosphate biosynthesis
Organism: Dehalococcoides mccartyi (strain CBDB1)

Class: Cofactor biosynthesis

Sub-pathway: 7,8-dihydroneopterin triphosphate from GTP
Step 1 of 1: GTP cyclohydrolase 1, gene folE (cbdbA1120), UniProt Q3ZYB5, EC 3.5.4.16
  GTP + H2O = 7,8-dihydroneopterin 3'-triphosphate + formate + H(+) [RHEA:17473]
  Evidence for the pathway: by sequence model
